# (3S)-(+)-asterisca-2(9),6-diene synthase
KEGG ortholog K23022
Symbol: TPS2
EC: 4.2.3.161

## Functional classification
- KEGG Orthology (KO) > Not Included in Pathway or Brite > Unclassified: metabolism > Enzymes with EC numbers
- Enzymes > 4. Lyases > 4.2  Carbon-oxygen lyases > 4.2.3  Acting on phosphates > 4.2.3.161  (3S)-(+)-asterisca-2(9),6-diene synthase

## References
- Rabe P et al. Terpene Cyclases from Social Amoebae. Angew Chem Int Ed Engl 55:15420-15423 (2016) doi:10.1002/anie.201608971
